Relations of Homo sapiens ADGRA1 in Comparative Toxicogenomics Database, through Pathway Commons

ADGRA1 is affected by 4,4'-sulfonyldiphenol [PMID 31601247]; Arsenic [PMID 25304211]; Resveratrol [PMID 23557933]; benzo[a]pyrene [PMID 27901495, 30157460]; bisphenol A [PMID 31601247]; valproic acid [PMID 29154799].